UTP and CTP dephosphorylation II (MetaCyc pathway; reactions matched in BKMS-react)

1. ATP + UTP + L-Glutamine + H2O <=> ADP + Orthophosphate + CTP + L-Glutamate
   enzyme: CTP synthase (glutamine hydrolysing) (EC 6.3.4.2) [Homo sapiens CTPS1, CTPS2; Mus musculus Ctps1, Ctps2; Saccharomyces cerevisiae S288C URA7, URA8; Escherichia coli K-12 pyrG; Bacillus subtilis subsp. subtilis str. 168 pyrG]
   note: two-step reaction (see R00256+R00571); natural substrates
   ids: KEGG R00573; MetaCyc CTPSYN-RXN; SABIO-RK 459; BRENDA BR48389
2. UTP + 2 H2O = UMP + 2 phosphate
   enzyme: acid phosphatase (EC 3.1.3.2) [Homo sapiens ACP7, ACP5, ACP1, ACP2, ACP3; Mus musculus Acp7, Acp5, Acp1, Acp2, Acp3; Saccharomyces cerevisiae S288C PHO3, PHO5, PHO11, PHO12, DIA3, LTP1; Escherichia coli K-12 aphA; Arabidopsis thaliana PAP10, PAP11, PAP12, PAP13, PAP15, PAP17, PAP18, PAP19, PAP20, PAP21, PAP22, PAP23]; bis(5'-adenosyl)-triphosphatase (EC 3.6.1.29) [Homo sapiens ENPP4, FHIT; Mus musculus Enpp4, Fhit; Saccharomyces cerevisiae S288C HNT2; Arabidopsis thaliana FHIT]; apyrase (EC 3.6.1.5) [Homo sapiens ENTPD1, ENTPD2, ENTPD3, ENTPD8; Mus musculus Entpd1, Entpd2, Entpd3, Entpd8; Saccharomyces cerevisiae S288C YND1; Arabidopsis thaliana APY1, APY2, APY3, APY4, APY5, APY6, APY7]; nucleoside diphosphate phosphatase (EC 3.6.1.6) [Homo sapiens CANT1, ENTPD4, ENTPD5, ENTPD6; Mus musculus Cant1, Entpd4, Entpd5, Entpd6; Bacillus subtilis subsp. subtilis str. 168 ygaC]
   note: natural substrates
   ids: MetaCyc RXN-12199; BRENDA BS93268
3. CTP + 2 H2O = CMP + 2 phosphate
   enzyme: apyrase (EC 3.6.1.5) [Homo sapiens ENTPD1, ENTPD2, ENTPD3, ENTPD8; Mus musculus Entpd1, Entpd2, Entpd3, Entpd8; Saccharomyces cerevisiae S288C YND1; Arabidopsis thaliana APY1, APY2, APY3, APY4, APY5, APY6, APY7]; nucleoside diphosphate phosphatase (EC 3.6.1.6) [Homo sapiens CANT1, ENTPD4, ENTPD5, ENTPD6; Mus musculus Cant1, Entpd4, Entpd5, Entpd6; Bacillus subtilis subsp. subtilis str. 168 ygaC]
   note: natural substrates
   ids: MetaCyc RXN-12200; BRENDA BS141365
Gene names in square brackets are Swiss-Prot proteins with that EC number.